ACVRL1 (activin A receptor type II-like 1)
Signalling relations curated in SPIKE. Organism: Homo sapiens.

Member of: ACVR1/L1 (complex); ACVR1/L1 (family)
Interacts with: TGFB1 [PMID 10716993]; TGFBR2 [PMID 10716993]